a cis-delta21-39-oxo-40-methyl-C59:1-[acp] (cpd36856) in ModelSEED biochemistry

formula C73H138N3O10PR2S, charge 0; SMILES *[NH2+][C@@H](COP(=O)([O-])OCC(C)(C)[C@@H](O)C(=O)NCCC(=O)NCCSC(=O)CCCCCCCCCCCCCCCCCCC/C=C\CCCCCCCCCCCCCCCCC(=O)C(C)CCCCCCCCCCCCCCCCCC)C(*)=O

Synonyms: cis-D21-39-oxo-40-Me-C59-1-ACPs

MetaCyc cis-D21-39-oxo-40-Me-C59-1-ACPs

Formed in:
- Acceptor + a cis-delta21-39-hydroxy-40-methyl-C59:1-[acp] <=> Donor-H2 + a cis-delta21-39-oxo-40-methyl-C59:1-[acp] (rxn40661)
Consumed in:
- S-Adenosyl-L-methionine + a cis-delta21-39-oxo-40-methyl-C59:1-[acp] <=> S-Adenosyl-homocysteine + H+ + a cis-keto-C60-meroacyl-[acp] (rxn46662)